L-rhamnose metabolism in Salmonella paratyphi A (strain ATCC 9150 / SARB42)

Class: Carbohydrate metabolism

Member: L-rhamnose mutarotase, gene rhaM (SPA3886), UniProt Q5PKG7, EC 5.1.3.32
  alpha-L-rhamnose = beta-L-rhamnose [RHEA:25584]
  Location: Cytoplasm
  Function: Involved in the anomeric conversion of L-rhamnose.
  Evidence for the pathway: by sequence model
